# JARID2 (jumonji and AT-rich interaction domain containing 2)

Organism: Homo sapiens
Source: CollecTRI2
Regulator class: DNA-binding transcription factor
Content: signed links from curated resources and from text mining of abstracts (ExTRI2); counts in brackets are statements of an increase or a decrease

Activated targets (15):
- VIM (vimentin): ExTRI2 (2 up, 1 down); PMID 36640627, 33145271, 34494305
- CASP3 (caspase 3): ExTRI2; PMID 34251962
- SETDB1 (SET domain bifurcated histone lysine methyltransferase 1): ExTRI2; PMID 22110129
- PTK2B (protein tyrosine kinase 2 beta): ExTRI2 (2 up, 0 down); PMID 28765957, 27259236
- IGF2BP2 (insulin like growth factor 2 mRNA binding protein 2): ExTRI2; PMID 25537453
- CDKN1A (cyclin dependent kinase inhibitor 1A): ExTRI2 (2 up, 0 down); PMID 34251962
- COL11A2 (collagen type XI alpha 2 chain): ExTRI2; PMID 34251962
- PRICKLE1 (prickle planar cell polarity protein 1): ExTRI2; PMID 26190104
- WNT9A (Wnt family member 9A): ExTRI2; PMID 26190104
- PIK3CD (phosphatidylinositol-4,5-bisphosphate 3-kinase catalytic subunit delta): ExTRI2; PMID 28765957
- GATA4 (GATA binding protein 4): ExTRI2; PMID 21447557
- CDH2 (cadherin 2): ExTRI2; PMID 36640627
- AKT1 (AKT serine/threonine kinase 1): ExTRI2 (6 up, 0 down); PMID 31125562, 36640627, 28714012, 28765957
- CTNNB1 (catenin beta 1): ExTRI2; PMID 26190104
- FZD2 (frizzled class receptor 2): ExTRI2; PMID 26190104

Repressed targets (33):
- INPP4B (inositol polyphosphate-4-phosphatase type II B): ExTRI2; PMID 37658635
- MYOD1 (myogenic differentiation 1): ExTRI2; PMID 30119689
- CCND2 (cyclin D2): ExTRI2; PMID 15870077
- KLF4 (KLF transcription factor 4): ExTRI2; PMID 26523946
- PRDM9 (PR/SET domain 9): ExTRI2; PMID 37762546
- TNNI1 (troponin I1, slow skeletal type): ExTRI2; PMID 30700554
- NPPA (natriuretic peptide A): ExTRI2, TRRUST, SIGNOR (0 up, 10 down); PMID 18805276, 15542826
- CDKN2A (cyclin dependent kinase inhibitor 2A): ExTRI2; PMID 28445934
- MEF2A (myocyte enhancer factor 2A): ExTRI2 (0 up, 3 down); PMID 15737621
- GFI1 (growth factor independent 1 transcriptional repressor): ExTRI2 (1 up, 4 down); PMID 24830456
- MYOG (myogenin): ExTRI2, SIGNOR (0 up, 4 down); PMID 23435416
- NANOG (Nanog homeobox): ExTRI2; PMID 26190104, 26523946
- RB1 (RB transcriptional corepressor 1): ExTRI2 (0 up, 3 down); PMID 31578284, 37658635
- CDH1 (cadherin 1): ExTRI2 (2 up, 4 down); PMID 25542019, 33145271, 36640627, 27852821, 34494305
- MMP7 (matrix metallopeptidase 7): ExTRI2; PMID 33145271
- BRCA2 (BRCA2 DNA repair associated): ExTRI2; PMID 37658635
- FOXP1 (forkhead box P1): ExTRI2 (0 up, 4 down); PMID 36924502, 37043355
- CCNE1 (cyclin E1): ExTRI2; PMID 31578284
- GATA1 (GATA binding protein 1): ExTRI2; PMID 11301191
- ISL1 (ISL LIM homeobox 1): ExTRI2; PMID 29891551
- SFRP1 (secreted frizzled related protein 1): ExTRI2; PMID 30119689
- MMP9 (matrix metallopeptidase 9): ExTRI2; PMID 33145271
- PTEN (phosphatase and tensin homolog): ExTRI2 (1 up, 5 down); PMID 31125562, 27259236, 36640627
- MYL7 (myosin light chain 7): ExTRI2, TRRUST, GEREDB; PMID 18805276
- EHMT2 (euchromatic histone lysine methyltransferase 2): GEREDB; PMID 19010785
- MYH6 (myosin heavy chain 6): ExTRI2, TRRUST, GEREDB (0 up, 5 down); PMID 18805276, 15737621
- MYL1 (myosin light chain 1): ExTRI2; PMID 23435416
- AXL (AXL receptor tyrosine kinase): ExTRI2; PMID 30783079
- CDK1 (cyclin dependent kinase 1): ExTRI2; PMID 15870077
- NOTCH1 (notch receptor 1): ExTRI2 (3 up, 3 down); PMID 34246759, 22110129, 21402699
- CCND1 (cyclin D1): ExTRI2, NTNU Curated (2 up, 31 down); PMID 12852854, 19010785, 21447557, 25939703, 34251962, 15870077, 31578284, 15081428 and 1 more
- CIITA (class II major histocompatibility complex transactivator): ExTRI2; PMID 26283540
- IL10 (interleukin 10): ExTRI2; PMID 28824639

Targets with no sign in the literature, given a negative sign by the database's default rules (8):
- DIO3 (iodothyronine deiodinase 3): ExTRI2; PMID 24374312, 30311912
- DLK1 (delta like non-canonical Notch ligand 1): ExTRI2; PMID 24374312
- H19 (H19 imprinted maternally expressed transcript): ExTRI2; PMID 36578923
- MYH14 (myosin heavy chain 14): NTNU Curated; PMID 15737621
- SELP (selectin P): ExTRI2; PMID 11301191
- SFRP4 (secreted frizzled related protein 4): ExTRI2; PMID 32952624
- SP7 (Sp7 transcription factor): ExTRI2; PMID 19927124
- ZBTB16 (zinc finger and BTB domain containing 16): ExTRI2; PMID 25105474
